MNXR107316: R02116

Reaction: (S)-2,3-epoxysqualene (MNXM727928) = 3beta-Hydroxysterol (MNXM729150)
Not balanced or not checked.
Compounds:
- (S)-2,3-epoxysqualene (MNXM727928; chebi:15441), C30H50O, charge 0, SMILES CC(C)=CCC/C(C)=C/CC/C(C)=C/CC/C=C(\C)CC/C=C(\C)CC[C@@H]1OC1(C)C
- 3beta-Hydroxysterol (MNXM729150; seedM:cpd01808), C17H28O, charge 0, SMILES O[C@H]1CCC2C(CCC3C4CCCC4CCC23)C1

The same reaction in each source database:
- KEGG R02116: Sterol <=> (S)-2,3-Epoxysqualene
- ModelSEED rxn01526 (R02116): Sterol = Squalene 2,3-oxide
- ModelSEED rxn15304 (R02116): 3beta-Hydroxysterol = Squalene 2,3-oxide
